Pathway figure: Non-enzymatic Krebs cycle-like reactions that occur in the presence of peroxydisulfate and FeS form a network that closely mimics the typical (oxidative) Krebs cycle and the glyoxylate shunt
Paper: An appeal to magic? The discovery of a non-enzymatic metabolism and its role in the origins of life. Markus Ralser. Biochem J. 2018 Aug 31;475(16):2577-2592. PMC6117946, F3
Automatic matches of the figure's words to Homo sapiens gene names (unchecked): CIT, MAL, FES

Caption: (a) Schematic illustration of the enzyme-catalysed Krebs cycle as occurring in yeast (grey), glyoxylate shunt (orange) and succinic semi-aldehyde pathway (red). (b) Non-enzymatic TCA-like reactions replicate large parts of the reaction spectra of the TCA cycle, glyoxylate shunt and succinic semi-aldehyde pathway. Non-enzymatic reactions that occur in the presence of peroxydisulfate and ferrous sulfide are coloured according to whether they replicate the Krebs cycle (black), the glyoxylate shunt (orange) or the succinic semi-aldehyde pathway (red). Circle diagrams illustrate the efficiency in terms of total TCA metabolite recovery of the entire network (substrate formation; blue), TCA-intermediate formation (red) and carbon loss (formation of non-TCA intermediates; grey). The inner and outer circles, respectively, represent peroxydisulfate and the combination of peroxydisulfate and ferrous sulfide. Modified from [].
